SEED subsystem: Flavohaemoglobin

Flavohaemoglobin is the mane function in this SS. However, we included functions which are often in clusters with Flavohaemoglobin and are likely to be functionally coupled to Flavohaemoglobin.